UDP-D-xylose and UDP-D-glucuronate biosynthesis

Organism: Homo sapiens
Source: HumanCyc (Pathway Commons 12) PWY-4821

Steps in order:

Step 1: UDP-D-glucose + 2 NAD+ + H2O → UDP-D-glucuronate + 2 NADH + 3 H+
H2O + 2 NAD+ + UDP-D-glucose -> UDP-D-glucuronate + 2 NADH + 3 H+
Location: cytosol
Catalysed by: UDPGDH (UGDH) (EC 1.1.1.22)
Leads to: step 2

Step 2: UDP-D-glucuronate + H+ → UDP-alpha-D-xylose + CO2
UDP-D-glucuronate + H+ -> CO2 + UDP-alpha-D-xylose
Location: cytosol
Catalysed by: UGD (UXS1) (EC 4.1.1.35)

Members (2): UGDH, UXS1